# Sulfite oxidase, mitochondrial (SUOX, UniProt P51687)

Organism: Homo sapiens
Cofactors: Heme, Molybdenum
EC: 1.8.3.1
Copies in the complex: 2

## Reactions catalysed
Sulfite + Oxygen + Water <=> Sulfate + Hydrogen peroxide